D-Glutamine and D-glutamate metabolism (pathway)

ModelSEED model template for Gram-positive bacteria, version 7. Each reaction is followed by the functional roles that bring it into a model.

L-Glutamate <=> D-Glutamate (rxn00193; conditional)
  requires: Glutamate racemase (EC 5.1.1.3)
H2O + O2 + D-Glutamate => NH3 + 2-Oxoglutarate + H2O2 (rxn00210; conditional)
L-Glutamine <=> D-Glutamine (rxn00417; conditional)
H2O + D-Glutamine <=> NH3 + D-Glutamate (rxn01153; conditional)
D-Glutamate <=> H2O + 5-Oxo-D-proline (rxn01157; conditional)
ATP + L-Alanine + UDP-MurNAc => ADP + Phosphate + H+ + UDP-N-acetylmuramoyl-L-alanine (rxn02286; conditional)
  requires: UDP-N-acetylmuramate--alanine ligase (EC 6.3.2.8) OR UDP-N-acetylmuramate---L-alanine ligase (EC 6.3.2.8)
ATP + D-Glutamate + UDP-N-acetylmuramoyl-L-alanine => ADP + Phosphate + H+ + UDP-N-acetylmuramoyl-L-alanyl-D-glutamate (rxn02008; conditional)
  requires: UDP-N-acetylmuramoylalanine--D-glutamate ligase (EC 6.3.2.9) OR UDP-N-acetylmuramoyl-L-alanine---D-glutamate ligase (EC 6.3.2.9)